MNXR172774: methylmalonate-semialdehyde dehydrogenase (CoA acylating)

Reaction: NADH + CO2 + H(+) + acetate = 3-oxopropanoate + NAD(+) + H2O
Mass and charge balanced.
EC numbers: 1.2.1.27 (methylmalonate-semialdehyde dehydrogenase (CoA acylating))

The same reaction in each source database:
- SABIO-RK 14973: NAD+ + H2O + 3-Oxopropanoate = NADH + H+ + CO2 + Acetate
